Pathway: lipopolysaccharide biosynthesis
Organism: Acinetobacter baumannii (strain SDF)

Class: Bacterial outer membrane biogenesis

Member: 2-dehydro-3-deoxyphosphooctonate aldolase, gene kdsA (ABSDF2033), UniProt B0VQI5, EC 2.5.1.55
  D-arabinose 5-phosphate + phosphoenolpyruvate + H2O = 3-deoxy-alpha-D-manno-2-octulosonate-8-phosphate + phosphate [RHEA:14053]
  Location: Cytoplasm
  Evidence for the pathway: by sequence model
Member: 3-deoxy-manno-octulosonate cytidylyltransferase, gene kdsB (ABSDF1724), UniProt B0VMY7, EC 2.7.7.38
  3-deoxy-alpha-D-manno-oct-2-ulosonate + CTP = CMP-3-deoxy-beta-D-manno-octulosonate + diphosphate [RHEA:23448]
  Location: Cytoplasm
  Evidence for the pathway: by sequence model
